Organism: Homo sapiens
Source: CollecTRI
Content: signed transcription factor to target gene interactions collected from curated and text-mined resources

Activated targets (6):
- TGFB3 (transforming growth factor beta 3): CytReg; PMID 18296734
- TGFB2 (transforming growth factor beta 2): CytReg; PMID 18296734
- VEGFA (vascular endothelial growth factor A): ExTRI, NTNU curated; PMID 23185615
- TNC (tenascin C): ExTRI, NTNU curated; PMID 11463719, 12741393
- SOX9 (SRY-box transcription factor 9): ExTRI, NTNU curated; PMID 23355395
- ACP3 (acid phosphatase 3): ExTRI (sign from the factor's usual mode); PMID 9275063

Repressed targets (1):
- SP7 (Sp7 transcription factor): ExTRI, GOA, NTNU curated; PMID 20683885

Transcription factor: PRRX1 (paired related homeobox 1)
